EC 3.1.1.84: cocaine esterase (BRENDA) (part 2 of 2)

Protein in Stenotrophomonas maltophilia: studied in [Britt 1992]
Natural substrates and products in Stenotrophomonas maltophilia: cocaine + H2O -> ecgonine methyl ester + benzoate (strain MB11L of Pseudomonas maltophilia is capable of using cocaine as its sole carbon and energy source) [Britt 1992]
Substrates and products in Stenotrophomonas maltophilia: cocaine + H2O -> ecgonine methyl ester + benzoate [Britt 1992]; ethyl 2-hydroxybenzoate + H2O -> ethanol + 2-hydroxybenzoate [Britt 1992]; ethyl benzoate + H2O -> ethanol + benzoate [Britt 1992]; no activity with: atropine, ethyl 3-hydroxybenzoate or ethyl 4-hydroxybenzoate [Britt 1992]
Inhibitors (-) in Stenotrophomonas maltophilia: no inhibition by 1 mM eserine or 1 mM p-hydroxymercuribenzoate. Cocaine esterase shows product inhibition with neither benzoate nor ecgonine methyl ester [Britt 1992]; phenylmethylsulfonyl fluoride (1 mM, complete inhibition) [Britt 1992]
KM in Stenotrophomonas maltophilia: 0.36 mM for cocaine (pH 7.0, 30°C) [Britt 1992]; 1.75 mM for ethyl 2-hydroxybenzoate (pH 7.0, 30°C) [Britt 1992]; 1.89 mM for ethyl benzoate (pH 7.0, 30°C) [Britt 1992]
Specific activity in Stenotrophomonas maltophilia: 3.5 µmol/min/mg [Britt 1992]
Subunits in Stenotrophomonas maltophilia: monomer (1 * 129000, SDS-PAGE) [Britt 1992]; tetramer (in the absence of cholate, cocaine esterase has a native MW of 410000 and probably existed as a tetramer) [Britt 1992]
Molecular weight in Stenotrophomonas maltophilia: 110000 Da (in the presence of the solubilizing agent cholate, gel filtration) [Britt 1992]; 129000 Da (1 * 129000, SDS-PAGE) [Britt 1992]; 410000 Da (in the absence of cholate, cocaine esterase has a native MW of 410000 and probably existed as a tetramer, gel filtration) [Britt 1992]
pH optimum in Stenotrophomonas maltophilia: 8 [Britt 1992]
Temperature optimum in Stenotrophomonas maltophilia: 30 °C (assay at) [Britt 1992]
Purification in Stenotrophomonas maltophilia: partial [Britt 1992]

Protein in Rhodococcus sp. MB1: cocE (Q9L9D7) [Bresler 2000, Brim 2010, Narasimhan 2010, Lee 2012]
Natural substrates and products in Rhodococcus sp. MB1: cocaine + H2O Rhodococcus sp.; comment, then products: is capable of utilizing cocaine as a sole source of carbon and nitrogen for growth. The organism lives in the rhizosphere soil of the tropane alkaloid-producing plant Erythroxylum coca. The cocaine esterase initiates degradation of cocaine, which is hydrolyzed to ecgonine methyl ester and benzoate. Both of these esterolytic products are further metabolized by Rhodococcus sp. strain MB1. This activity is inducible in Rhodococcus sp. strain MB1, since no cocaine esterase activity is observed in cells grown on 15 mM succinate as a sole source of carbon ecgonine methyl ester + benzoate [Bresler 2000]; cocaine + H2O; comment, then products: is capable of utilizing cocaine as a sole source of carbon and nitrogen for growth. The organism lives in the rhizosphere soil of the tropane alkaloid-producing plant Erythroxylum coca. The cocaine esterase initiates degradation of cocaine, which is hydrolyzed to ecgonine methyl ester and benzoate. Both of these esterolytic products are further metabolized by Rhodococcus sp. strain MB1. This activity is inducible in Rhodococcus sp. strain MB1, since no cocaine esterase activity is observed in cells grown on 15 mM succinate as a sole source of carbon ecgonine methyl ester + benzoate [Bresler 2000]; cocaine + H2O -> ecgonine methyl ester + benzoate [Lee 2012]
Substrates and products in Rhodococcus sp. MB1: cocaine + H2O; products: is capable of utilizing cocaine as a sole source of carbon and nitrogen for growth. The organism lives in the rhizosphere soil of the tropane alkaloid-producing plant Erythroxylum coca. The cocaine esterase initiates degradation of cocaine, which is hydrolyzed to ecgonine methyl ester and benzoate. Both of these esterolytic products are further metabolized by Rhodococcus sp. strain MB1. This activity is inducible in Rhodococcus sp. strain MB1, since no cocaine esterase activity is observed in cells grown on 15 mM succinate as a sole source of carbon Rhodococcus sp. ecgonine methyl ester + benzoate [Bresler 2000]; cocaine + H2O -> ecgonine methyl ester + benzoate [Bresler 2000, Brim 2010, Narasimhan 2010]; cocaine + H2O is capable of utilizing cocaine as a sole source of carbon and nitrogen for growth. The organism lives in the rhizosphere soil of the tropane alkaloid-producing plant Erythroxylum coca. The cocaine esterase initiates degradation of cocaine, which is hydrolyzed to ecgonine methyl ester and benzoate. Both of these esterolytic products are further metabolized by Rhodococcus sp. strain MB1. This activity is inducible in Rhodococcus sp. strain MB1, since no cocaine esterase activity is observed in cells grown on 15 mM succinate as a sole source of carbon; products: ecgonine methyl ester + benzoate [Bresler 2000]; the cocaine esterase displays low levels of activity with 20 mM atropine, a structurally related tropane alkaloid; products: (not stated) [Bresler 2000]

Protein in Stenotrophomonas maltophilia MB11L: studied in [Britt 1992]
Natural substrates and products in Stenotrophomonas maltophilia MB11L: cocaine + H2O -> ecgonine methyl ester + benzoate (strain MB11L of Pseudomonas maltophilia is capable of using cocaine as its sole carbon and energy source) [Britt 1992]
Substrates and products in Stenotrophomonas maltophilia MB11L: cocaine + H2O -> ecgonine methyl ester + benzoate [Britt 1992]; ethyl 2-hydroxybenzoate + H2O -> ethanol + 2-hydroxybenzoate [Britt 1992]; ethyl benzoate + H2O -> ethanol + benzoate [Britt 1992]; no activity with: atropine, ethyl 3-hydroxybenzoate or ethyl 4-hydroxybenzoate [Britt 1992]

Protein in Rhodococcus sp. MB1 Bresler: cocE (Q9L9D7) [Fang 2014]
Natural substrates and products in Rhodococcus sp. MB1 Bresler: cocaine + H2O -> ecgonine methyl ester + benzoate [Fang 2014]

References:
[Bresler 2000] Bresler, M.M.; Rosser, S.J.; Basran, A.; Bruce, N.C. Gene cloning and nucleotide sequencing and properties of a cocaine esterase from Rhodococcus sp. strain MB1 (2000), Appl. Environ. Microbiol., 66, 904-908.
[Britt 1992] Britt, A.J.; Bruce, N.C.; Lowe, C.R. Identification of a cocaine esterase in a strain of Pseudomonas maltophilia (1992), J. Bacteriol., 174, 2087-2094.
[Brim 2010] Brim, R.L.; Nance, M.R.; Youngstrom, D.W.; Narasimhan, D.; Zhan, C.G.; Tesmer, J.J.; Sunahara, R.K.; Woods, J.H. A thermally stable form of bacterial cocaine esterase: a potential therapeutic agent for treatment of cocaine abuse (2010), Mol. Pharmacol., 77, 593-600.
[Narasimhan 2010] Narasimhan, D.; Nance, M.; Gao, D.; Ko, M.; MacDonald, J.; Tamburi, P.; Yoon, D.; Landry, D.; Woods, J.; Zhan, C.; Tesmer, J.; Sunahara, R. Structural analysis of thermostabilizing mutations of cocaine esterase (2010), Protein Eng., 23, 537-547.
[Fang 2014] Fang, L.; Chow, K.M.; Hou, S.; Xue, L.; Chen, X.; Rodgers, D.W.; Zheng, F.; Zhan, C.G. Rational design, preparation, and characterization of a therapeutic enzyme mutant with improved stability and function for cocaine detoxification (2014), ACS Chem. Biol., 9, 1764-1772.
[Lee 2012] Lee, T.Y.; Park, Y.S.; Garcia, G.A.; Sunahara, R.K.; Woods, J.H.; Yang, V.C. Cell permeable cocaine esterases constructed by chemical conjugation and genetic recombination (2012), Mol. Pharm., 9, 1361-1373.